Causal activity model. Organism: Homo sapiens.

1. neuropeptide hormone activity, enabled by PYY [PMID 7592910]
   input: NPY2R [PMID 36525977, PMID 7592910]
   occurs in: extracellular region (part of arcuate nucleus of hypothalamus) [PMID 3840109]
   part of: G protein-coupled receptor signaling pathway (part of regulation of peptide secretion (part of negative regulation of eating behavior)) [PMID 36525977, PMID 7592910]
   directly positively regulates (+) step 2 (NPY2R peptide YY receptor activity) [PMID 7592910]
2. peptide YY receptor activity, enabled by NPY2R [PMID 36525977, PMID 7592910]
   occurs in: plasma membrane (part of neuron (part of arcuate nucleus of hypothalamus)) [PMID 35507650]
   part of: G protein-coupled receptor signaling pathway (part of regulation of peptide secretion (part of negative regulation of eating behavior)) [PMID 36525977, PMID 7592910]

Gene products: NPY2R, PYY

Model: Peptide YY (PYY) and Neuropeptide Y receptor type 2 (NPY2R) are involved in downregulation of appetite (Human)